Alcohol (cpd00057) in ModelSEED biochemistry

formula HOR, charge 0, mass 18.0; SMILES *O

Synonyms: -OH; Glycoconjugates; HYDROXY GROUP; Lipid-hydroxy-fatty-acids; Non-Acetylated-Acetyl-Acceptors; Non-Fucosylated-Fucose-Acceptors; Non-Glycosylated-sugar-Acceptors; [pyruvate, water dikinase]

KEGG C00069; MetaCyc Glycoconjugates, Lipid-hydroxy-fatty-acids, Non-Acetylated-Acetyl-Acceptors; ChEBI 142606, 149480, 17135; BiGG trnagln

Formed in:
- H2O + Glycerophosphodiester <=> Alcohol + H+ + Glycerol-3-phosphate (rxn00622, EC 3.1.4.46)
- H2O + alpha-D-Glucuronoside <=> Alcohol + Glucuronate (rxn01078, EC 3.2.1.139)
- H2O + beta-Primeveroside <=> Alcohol + beta-Primeverose (rxn04035, EC 3.2.1.149)
- H2O + Phosphate monoester <=> Phosphate + Alcohol + H+ (rxn05874, EC 3.1.3.1, 3.1.3.2)
- H2O + Acetic ester <=> Acetate + Alcohol + H+ (rxn05876, EC 3.1.1.6)
- H2O + Carboxylic ester <=> Carboxylic acid + Alcohol (rxn05878, EC 3.1.1.1)
- H2O + Glucuronide <=> Alcohol + Glucuronate (rxn06005, EC 3.2.1.31)
- H2O + beta-L-Arabinoside <=> Alcohol + L-Arabinose (rxn06035, EC 3.2.1.88)
- H2O + 2-Deoxy-alpha-D-glucoside <=> Alcohol + 2-Deoxy-D-glucose (rxn06184, EC 3.2.1.112)
- H2O + alpha-L-Fucoside <=> Alcohol + L-Fucose (rxn06328, EC 3.2.1.51)
- H2O + 6-Phospho-beta-D-galactoside <=> Alcohol + 6-Phospho-D-galactose (rxn06349, EC 3.2.1.85)
- H2O + N5-Acyl-L-ornithine ester <=> Alcohol + H+ + N5-Acyl-L-ornithine (rxn06573, EC 3.1.1.48)
- H2O + alpha-Amino acid ester <=> Alcohol + H+ + alpha-Amino acid (rxn06615, EC 3.1.1.43)
- 2 RSH + ROOH <=> H2O + Alcohol + R-S-S-R (rxn12013, EC 1.11.1.15)
- H2O + Glucuronide <=> Alcohol + beta-D-Glucuronic acid (rxn15210, EC 3.2.1.31)
- H2O + alpha-D-Glucuronoside <=> Alcohol + beta-D-Glucuronic acid (rxn15211, EC 3.2.1.139)
- H2O + beta-L-Arabinoside <=> Alcohol + beta-L-Arabinose (rxn15242, EC 3.2.1.88)
- H2O + beta-L-Arabinoside <=> Alcohol + alpha-L-Arabinose (rxn15243, EC 3.2.1.88)
- Oleate + Lipid hydroperoxide <=> Alcohol + cis-9,10-Epoxystearic acid (rxn16302, EC 1.11.2.3)
- Lipid hydroperoxide + 18-Hydroxyoleate <=> Alcohol + 9,10-Epoxy-18-hydroxystearate (rxn16303, EC 1.11.2.3)
- H2O + Ester <=> Carboxylic acid + Alcohol (rxn39271)
- ROOH + 2 Thiol-containing reductant <=> H2O + Alcohol + R-S-S-R (rxn39796)
- H2O + Beta-D-fucosides <=> Alcohol + beta-D-Fucose (rxn40644, EC 3.2.1.38)
- H2O + Alpha-D-Mannosides <=> Alcohol + alpha-D-Mannose (rxn41279, EC 3.2.1.24)
- 2 GSH + A-LIPID-HYDROPEROXIDE <=> H2O + Alcohol (rxn41643, EC 1.11.1.12)
- H2O + beta-Acetylgalactosaminides <=> Alcohol + N-acetyl-D-galactosamine (rxn42067, EC 3.2.1.53)
- 18-Hydroxyoleate + A-LIPID-HYDROPEROXIDE <=> Alcohol + 9,10-Epoxy-18-hydroxystearate (rxn42893)
- H2O + Beta-D-Mannosides <=> Alcohol + beta-D-Mannose (rxn43165, EC 3.2.1.25)
- Oleate + A-LIPID-HYDROPEROXIDE <=> Alcohol + cis-9,10-Epoxystearic acid (rxn45647)
- Phosphate + Phosphate monoester <=> PPi + Alcohol (rxn45850, EC 2.7.4.28)
- H2O + ALPHA_ACETYLGLUCOSAMINIDES <=> Alcohol + N-acetyl-alpha-D-glucosamine (rxn47483, EC 3.2.1.50)
- Lipid hydroperoxide + Protein dithiol <=> H2O + Alcohol + Protein disulfide (rxn48593)
- H2O + an alpha-L-fucoside <=> Alcohol + L-Fucose (rxn48743)
- O2 + RH + reduced [NADPH--hemoprotein reductase] <=> H2O + Alcohol + H+ + oxidized [NADPH--hemoprotein reductase] (rxn49120)
- H2O + an alpha-D-glucuronoside <=> Alcohol + Glucuronate (rxn49322)
- H2O + N5-Acyl-L-ornithine ester <=> Alcohol + H+ + N(5)-acyl-L-ornithine (rxn49332)
- H2O + a carboxylic ester <=> Alcohol + a carboxylate (rxn49392)
- H2O + a 6-phospho-beta-D-galactoside <=> Alcohol + 6-Phospho-D-galactose (rxn49633)
- H2O + a butanoate ester <=> Alcohol + H+ + Butyrate (rxn52451)
- H2O + a hexanoate ester <=> Alcohol + H+ + Hexanoate (rxn52452)
- H2O + an octanoate ester <=> Alcohol + H+ + octanoate (rxn52453)
- H2O + decanoate ester <=> Alcohol + H+ + Decanoate (rxn52454)
- H2O + a dodecanoate ester <=> Alcohol + H+ + ddca (rxn52455)
- H2O + a tetradecanoate ester <=> Alcohol + H+ + Myristic acid (rxn52459)
- H2O + hexadecanoate ester <=> Alcohol + H+ + Palmitate (rxn52460)
- H2O + octadecanoate ester <=> Alcohol + H+ + ocdca (rxn52461)
- H2O + pentanoate ester <=> Alcohol + H+ + Valerate (rxn52622)
- H2O + a propanoate ester <=> Alcohol + H+ + Propionate (rxn52633)
- Phosphate + H+ + [pyruvate, water dikinase]-phosphate <=> PPi + Alcohol (rxn52650)
- O2 + H+ + FMNH2 + RH <=> H2O + FMN + Alcohol (rxn52741)
- Lipid hydroperoxide + thioredoxin-dithiol <=> H2O + Alcohol + trdox (rxn55293)
- Lipid hydroperoxide + [glutaredoxin]-dithiol <=> H2O + Alcohol + Glutaredoxin disulfide (rxn55294)
- NADH + H+ + Lipid hydroperoxide <=> H2O + NAD + Alcohol (rxn55295)
- 2 GSH + Lipid hydroperoxide <=> H2O + Alcohol + Oxidized glutathione (rxn55296)
- Lipid hydroperoxide + (R)-N(6)-dihydrolipoyl-L-lysyl-[lipoyl-carrier protein] <=> H2O + Alcohol + (R)-N(6)-lipoyl-L-lysyl-[lipoyl-carrier protein] (rxn55297)
- Lipid hydroperoxide + [mycoredoxin]-L-dithiol <=> H2O + Alcohol + [mycoredoxin]-L-disulfide (rxn55298)
- Lipid hydroperoxide + L-cysteinyl-[protein] <=> Alcohol + S-hydroxy-L-cysteinyl-[protein] (rxn56245)
- H2O + a 4-O-methyl-alpha-D-glucuronosyl ester derivative <=> Alcohol + H+ + GLUCURONOXYLAN-4-O-METHYL-D-GLUCURONATE (rxn56318)
- H2O + ALPHA_ACETYLGLUCOSAMINIDES <=> Alcohol + N-Acetyl-D-glucosamine (rxn60382)
Consumed in:
- Acetyl-CoA + Alcohol <=> CoA + Acetic ester (rxn05875, EC 2.3.1.84)
- 3-phosphoadenylylsulfate + Alcohol <=> Adenosine 3-5-bisphosphate + H+ + Alkyl sulfate (rxn05877, EC 2.8.2.2)
- NAD + Alcohol <=> NADH + H+ + RCHO (rxn07236, EC 1.1.1.1, 1.1.1.71)
- NAD + Alcohol <=> NADH + H+ + Ketone (rxn07237, EC 1.1.1.1)
- NADP + Alcohol <=> NADPH + H+ + RCHO (rxn07238, EC 1.1.1.2, 1.1.1.71)
- Alcohol + trans-Cinnamoyl beta-D-glucoside <=> D-Glucose + Alkyl cinnamate (rxn11604, EC 2.3.1.152)
- NAD + Alcohol <=> NADH + H+ + R-CO-R' (rxn14272)
- Alcohol + trans-Cinnamoyl beta-D-glucoside <=> beta-D-Glucose + Alkyl cinnamate (rxn15464, EC 2.3.1.152)
- Alcohol + trans-Cinnamoyl beta-D-glucoside <=> Alkyl cinnamate + alpha-D-Glucose (rxn15465, EC 2.3.1.152)
- Alcohol + CDPcholine <=> CMP + H+ (rxn40648, EC 2.7.1.M15)
- ADP + Alcohol <=> AMP + Phosphate monoester (rxn47565, EC 2.7.11.33)
- Alcohol + trans-Cinnamoyl beta-D-glucoside <=> beta-D-Glucose + an alkyl cinnamate (rxn49553)
- Alcohol + Acylglycerone phosphate <=> Carboxylic acid + O-Alkylglycerone phosphate (rxn50476)
- Alcohol + C26-CoA <=> CoA + Ester (rxn50814)
- ADP + Alcohol <=> AMP + H+ + [pyruvate, water dikinase]-phosphate (rxn52201)
- Alcohol + UDPglucuronate <=> UDP + H+ + Glucuronide (rxn55518)
- Alcohol + CMPciliatine <=> CMP + H+ (rxn59031)